Atg3: innate immunity interactions
Curated in InnateDB. Organism: Mus musculus.

Atg3 interacts with Map1lc3a (physical association). coimmunoprecipitation, fibroblast, embryonic fibroblast cell line, PMID 19838173; affinity chromatography technology, PMID 18083104